LALBA (Homo sapiens): relations recorded in HumanCyc
The pairs below are inferred automatically from reactions and complexes. Any citations are for those, not for the pair itself.

LALBA catalyses a step that follows the step catalysed by AGL [PMID 2961257, 11947697]; G6PC1 [PMID 8211187, 11947697]; G6PC2 [PMID 11947697, 14722102]; G6PC3 [PMID 11947697, 12965222]; GAA [PMID 5466143, 11947697]; GALT [PMID 11947697]; GANC [PMID 11947697]; GBA1 [PMID 11947697]; GBA2 [PMID 11947697]; GBA3 [PMID 11389701, 11947697]; GLA [PMID 11947697]; GLB1 [PMID 11947697]; GLB1L3 [PMID 11947697]; LCT [PMID 6786877, 11947697, 12594539]; MGAM [PMID 4743896, 6814909, 11947697]; SI [PMID 807575, 11947697].
LALBA catalyses a step that precedes the step catalysed by GLB1 [PMID 11947697]; GLB1L3 [PMID 11947697]; LCT [PMID 6786877, 11947697]; NME1 [PMID 9924799, 11947697]; NME2 [PMID 9924799, 11947697]; NME2P1 [PMID 11947697]; NME3 [PMID 11947697]; NME4 [PMID 9098850, 11947697]; NME5 [PMID 11947697]; NME6 [PMID 11947697]; NME7 [PMID 11947697]; RRM1 [PMID 11947697, 16376858]; RRM2 [PMID 11947697, 16376858]; RRM2B [PMID 11947697].